Relations of Homo sapiens SNORA61 in Comparative Toxicogenomics Database, through Pathway Commons

SNORA61 is affected by 17beta-estradiol [PMID 23019147]; aflatoxin B1 [PMID 20106945, 27153756]; alpha phellandrene [PMID 25075043]; bisphenol A [PMID 30903817]; cisplatin [PMID 27392435]; cyclosporin A [PMID 20106945]; doxorubicin [PMID 29803840]; genistein [PMID 23019147]; quercetin [PMID 21632981]; resorcinol [PMID 22623647]; temozolomide [PMID 31758290]; thapsigargin [PMID 29453283]; valproic acid [PMID 25979313, 29154799].